Type: natural product

Targets:
5-HT3A [HTR3A] (channel blocker, non-selective; pIC50 3.3; human; PMID 21505038)
5-HT3AB [HTR3A|HTR3B] (channel blocker, non-selective; pIC50 2.5; human; PMID 21059362)
Glycine Receptor (All subtypes) (subunit-specific, inhibition; α2 > α1 > α2β > α1β; PMID 16805834)
glycine receptor α1 subunit [GLRA1] (antagonist, selective; pIC50 4.7; human)
glycine receptor α2 subunit [GLRA2] (antagonist, selective; pIC50 5.1; human)
glycine receptor β subunit [GLRB] (antagonist, selective; pIC50 3.7; human; when co-expressed with the α1 subunit)
glycine receptor β subunit [GLRB] (antagonist, selective; pIC50 4.3; human; when co-expressed with the α2 subunit)

Ligand: bilobalide